Gangliosides
Homo sapiens, Comparative Toxicogenomics Database, MeSH D005732

Effects on cell and tissue processes:
- [NGF protein co-treated with Bucladesine co-treated with Butyric Acid co-treated with Gangliosides] results in increased cell death, in Neural Crest, Cell Line, Tumor (PMID 8832632)
- sabeluzole inhibits the reaction [[NGF protein co-treated with Bucladesine co-treated with Butyric Acid co-treated with Gangliosides] results in increased cell death], in Neural Crest, Cell Line, Tumor (PMID 8832632)
